Curated chemical-gene interactions, Comparative Toxicogenomics Database (part 4 of 12)
Organism: Homo sapiens

- [INS protein co-treated with Dexamethasone co-treated with 1-Methyl-3-isobutylxanthine co-treated with Indomethacin co-treated with the compound] results in decreased expression of COQ8B mRNA (PMID 28628672)
- [INS protein co-treated with Dexamethasone co-treated with 1-Methyl-3-isobutylxanthine co-treated with Indomethacin co-treated with the compound] results in increased expression of CORO2A mRNA (PMID 28628672)
- [INS protein co-treated with Dexamethasone co-treated with 1-Methyl-3-isobutylxanthine co-treated with Indomethacin co-treated with the compound] results in decreased expression of CORO6 mRNA (PMID 28628672)
- [INS protein co-treated with Dexamethasone co-treated with 1-Methyl-3-isobutylxanthine co-treated with Indomethacin co-treated with the compound] results in decreased expression of COX20 mRNA (PMID 28628672)
- [INS protein co-treated with Dexamethasone co-treated with 1-Methyl-3-isobutylxanthine co-treated with Indomethacin co-treated with the compound] results in increased expression of COX7B mRNA (PMID 28628672)
- [INS protein co-treated with Dexamethasone co-treated with 1-Methyl-3-isobutylxanthine co-treated with Indomethacin co-treated with the compound] results in increased expression of CPE mRNA (PMID 28628672)
- [INS protein co-treated with Dexamethasone co-treated with 1-Methyl-3-isobutylxanthine co-treated with Indomethacin co-treated with the compound] results in decreased expression of CPEB2 mRNA (PMID 28628672)
- [the compound co-treated with Fulvestrant] results in increased methylation of CPPED1 gene (PMID 31601247)
- [INS protein co-treated with Dexamethasone co-treated with 1-Methyl-3-isobutylxanthine co-treated with Indomethacin co-treated with the compound] results in decreased expression of CPT1A mRNA (PMID 28628672)
- 6,7-dihydroxyflavone inhibits the reaction [the compound results in decreased phosphorylation of CREB1 protein] (PMID 33749030)
- the compound inhibits the reaction [ESR1 protein binds to CREBBP protein] (PMID 29389661)
- [the compound co-treated with Fulvestrant] results in increased methylation of CREM gene (PMID 31601247)
- [INS protein co-treated with Dexamethasone co-treated with 1-Methyl-3-isobutylxanthine co-treated with Indomethacin co-treated with the compound] results in decreased expression of CRTC2 mRNA (PMID 28628672)
- [the compound co-treated with Fulvestrant] results in decreased methylation of CRYBG1 gene (PMID 31601247)
- [INS protein co-treated with Dexamethasone co-treated with 1-Methyl-3-isobutylxanthine co-treated with Indomethacin co-treated with the compound] results in decreased expression of CSAD mRNA (PMID 28628672)
- [the compound co-treated with Fulvestrant] results in decreased methylation of CSDE1 gene (PMID 31601247)
- [the compound co-treated with Fulvestrant] results in decreased methylation of CSN1S1 gene (PMID 31601247)
- [INS protein co-treated with Dexamethasone co-treated with 1-Methyl-3-isobutylxanthine co-treated with Indomethacin co-treated with the compound] results in increased expression of CSTA mRNA (PMID 28628672)
- [the compound co-treated with Fulvestrant] results in decreased methylation of CT45A1 gene (PMID 31601247)
- [the compound co-treated with Fulvestrant] results in increased methylation of CTC1 gene (PMID 31601247)
- Fulvestrant inhibits the reaction [the compound results in increased expression of CTNNB1 protein] (PMID 36565802)
- [INS protein co-treated with Dexamethasone co-treated with 1-Methyl-3-isobutylxanthine co-treated with Indomethacin co-treated with the compound] results in increased expression of CTNNB1 mRNA (PMID 28628672)
- [INS protein co-treated with Dexamethasone co-treated with 1-Methyl-3-isobutylxanthine co-treated with Indomethacin co-treated with the compound] results in increased expression of CTSH mRNA (PMID 28628672)
- [INS protein co-treated with Dexamethasone co-treated with 1-Methyl-3-isobutylxanthine co-treated with Indomethacin co-treated with the compound] results in decreased expression of CTTNBP2NL mRNA (PMID 28628672)
- [INS protein co-treated with Dexamethasone co-treated with 1-Methyl-3-isobutylxanthine co-treated with Indomethacin co-treated with the compound] results in decreased expression of CUL9 mRNA (PMID 28628672)
- [the compound co-treated with Fulvestrant] results in increased methylation of CWH43 gene (PMID 31601247)
- [INS protein co-treated with Dexamethasone co-treated with 1-Methyl-3-isobutylxanthine co-treated with Indomethacin co-treated with the compound] results in increased expression of CXCL2 mRNA (PMID 28628672)
- U 0126 inhibits the reaction [the compound results in increased secretion of CXCL8 protein] (PMID 34270681)
- [INS protein co-treated with Dexamethasone co-treated with 1-Methyl-3-isobutylxanthine co-treated with Indomethacin co-treated with the compound] results in decreased expression of CXXC1 mRNA (PMID 28628672)
- [INS protein co-treated with Dexamethasone co-treated with 1-Methyl-3-isobutylxanthine co-treated with Indomethacin co-treated with the compound] results in decreased expression of CYB561 mRNA (PMID 28628672)
- Acetylcysteine inhibits the reaction [the compound results in decreased expression of CYP19A1 mRNA] (PMID 37944787)
- [the compound co-treated with cylindrospermopsin] results in decreased expression of CYP1A1 mRNA (PMID 32244372)
- [cylindrospermopsin co-treated with the compound] results in increased expression of CYP1A1 mRNA (PMID 32244372)
- [INS protein co-treated with Dexamethasone co-treated with 1-Methyl-3-isobutylxanthine co-treated with Indomethacin co-treated with the compound] results in decreased expression of CYP1B1 mRNA (PMID 28628672)
- [the compound co-treated with Fulvestrant] results in increased methylation of CYP2C18 gene (PMID 31601247)
- CYP2C9 protein results in increased hydroxylation of the compound (PMID 27213244)
- the compound affects the reaction [SR 12813 results in increased expression of CYP3A4 protein] (PMID 28916285)
- CYP3A4 protein results in increased hydroxylation of the compound (PMID 27213244)
- [the compound co-treated with Fulvestrant] results in decreased methylation of CYP4F22 gene (PMID 31601247)
- [INS protein co-treated with Dexamethasone co-treated with 1-Methyl-3-isobutylxanthine co-treated with Indomethacin co-treated with the compound] results in increased expression of CYP51A1 mRNA (PMID 28628672)
- [INS protein co-treated with Dexamethasone co-treated with 1-Methyl-3-isobutylxanthine co-treated with Indomethacin co-treated with the compound] results in increased expression of CYP7B1 mRNA (PMID 28628672)
- [INS protein co-treated with Dexamethasone co-treated with 1-Methyl-3-isobutylxanthine co-treated with Indomethacin co-treated with the compound] results in increased expression of CYSTM1 mRNA (PMID 28628672)
- [INS protein co-treated with Dexamethasone co-treated with 1-Methyl-3-isobutylxanthine co-treated with Indomethacin co-treated with the compound] results in increased expression of CYTOR mRNA (PMID 28628672)
- [INS protein co-treated with Dexamethasone co-treated with 1-Methyl-3-isobutylxanthine co-treated with Indomethacin co-treated with the compound] results in decreased expression of D2HGDH mRNA (PMID 28628672)
- [the compound co-treated with Fulvestrant] results in decreased methylation of DAB1 gene (PMID 31601247)
- [INS protein co-treated with Dexamethasone co-treated with 1-Methyl-3-isobutylxanthine co-treated with Indomethacin co-treated with the compound] results in increased expression of DCAKD mRNA (PMID 28628672)
- [INS protein co-treated with Dexamethasone co-treated with 1-Methyl-3-isobutylxanthine co-treated with Indomethacin co-treated with the compound] results in increased expression of DCUN1D4 mRNA (PMID 28628672)
- [INS protein co-treated with Dexamethasone co-treated with 1-Methyl-3-isobutylxanthine co-treated with Indomethacin co-treated with the compound] results in increased expression of DDA1 mRNA (PMID 28628672)
- [INS protein co-treated with Dexamethasone co-treated with 1-Methyl-3-isobutylxanthine co-treated with Indomethacin co-treated with the compound] results in increased expression of DDIT3 mRNA (PMID 28628672)
- [INS protein co-treated with Dexamethasone co-treated with 1-Methyl-3-isobutylxanthine co-treated with Indomethacin co-treated with the compound] results in increased expression of DDN mRNA (PMID 28628672)
- [INS protein co-treated with Dexamethasone co-treated with 1-Methyl-3-isobutylxanthine co-treated with Indomethacin co-treated with the compound] results in decreased expression of DDX17 mRNA (PMID 28628672)
- [the compound co-treated with Fulvestrant] results in decreased methylation of DEFB123 gene (PMID 31601247)
- [INS protein co-treated with Dexamethasone co-treated with 1-Methyl-3-isobutylxanthine co-treated with Indomethacin co-treated with the compound] results in decreased expression of DEFB4A mRNA (PMID 28628672)
- [INS protein co-treated with Dexamethasone co-treated with 1-Methyl-3-isobutylxanthine co-treated with Indomethacin co-treated with the compound] results in increased expression of DENND10 mRNA (PMID 28628672)
- [INS protein co-treated with Dexamethasone co-treated with 1-Methyl-3-isobutylxanthine co-treated with Indomethacin co-treated with the compound] results in decreased expression of DENND3 mRNA (PMID 28628672)
- [INS protein co-treated with Dexamethasone co-treated with 1-Methyl-3-isobutylxanthine co-treated with Indomethacin co-treated with the compound] results in increased expression of DEPP1 mRNA (PMID 28628672)
- [INS protein co-treated with Dexamethasone co-treated with 1-Methyl-3-isobutylxanthine co-treated with Indomethacin co-treated with the compound] results in increased expression of DHRS4-AS1 mRNA (PMID 28628672)
- [INS protein co-treated with Dexamethasone co-treated with 1-Methyl-3-isobutylxanthine co-treated with Indomethacin co-treated with the compound] results in increased expression of DHRS7 mRNA (PMID 28628672)
- the compound inhibits the reaction [ESR1 protein binds to DHX30 protein] (PMID 29389661)
- [INS protein co-treated with Dexamethasone co-treated with 1-Methyl-3-isobutylxanthine co-treated with Indomethacin co-treated with the compound] results in decreased expression of DHX37 mRNA (PMID 28628672)
- [INS protein co-treated with Dexamethasone co-treated with 1-Methyl-3-isobutylxanthine co-treated with Indomethacin co-treated with the compound] results in decreased expression of DIAPH1 mRNA (PMID 28628672)
- [INS protein co-treated with Dexamethasone co-treated with 1-Methyl-3-isobutylxanthine co-treated with Indomethacin co-treated with the compound] results in decreased expression of DIAPH3 mRNA (PMID 28628672)
- [INS protein co-treated with Dexamethasone co-treated with 1-Methyl-3-isobutylxanthine co-treated with Indomethacin co-treated with the compound] results in decreased expression of DIDO1 mRNA (PMID 28628672)
- [the compound co-treated with Fulvestrant] results in decreased methylation of DIRC3 gene (PMID 31601247)
- [the compound co-treated with Fulvestrant] results in increased methylation of DISC1 gene (PMID 31601247)
- [INS protein co-treated with Dexamethasone co-treated with 1-Methyl-3-isobutylxanthine co-treated with Indomethacin co-treated with the compound] results in decreased expression of DLG4 mRNA (PMID 28628672)
- [the compound co-treated with Fulvestrant] results in increased methylation of DLGAP1 gene (PMID 31601247)
- [INS protein co-treated with Dexamethasone co-treated with 1-Methyl-3-isobutylxanthine co-treated with Indomethacin co-treated with the compound] results in decreased expression of DLGAP4 mRNA (PMID 28628672)
- [the compound co-treated with Fulvestrant] results in decreased methylation of DMRTB1 gene (PMID 31601247)
- [INS protein co-treated with Dexamethasone co-treated with 1-Methyl-3-isobutylxanthine co-treated with Indomethacin co-treated with the compound] results in decreased expression of DNAAF5 mRNA (PMID 28628672)
- [INS protein co-treated with Dexamethasone co-treated with 1-Methyl-3-isobutylxanthine co-treated with Indomethacin co-treated with the compound] results in decreased expression of DNAH11 mRNA (PMID 28628672)
- [INS protein co-treated with Dexamethasone co-treated with 1-Methyl-3-isobutylxanthine co-treated with Indomethacin co-treated with the compound] results in increased expression of DNAJB1 mRNA (PMID 28628672)
- [INS protein co-treated with Dexamethasone co-treated with 1-Methyl-3-isobutylxanthine co-treated with Indomethacin co-treated with the compound] results in increased expression of DNAJB9 mRNA (PMID 28628672)
- [INS protein co-treated with Dexamethasone co-treated with 1-Methyl-3-isobutylxanthine co-treated with Indomethacin co-treated with the compound] results in increased expression of DNAJC4 mRNA (PMID 28628672)
- [INS protein co-treated with Dexamethasone co-treated with 1-Methyl-3-isobutylxanthine co-treated with Indomethacin co-treated with the compound] results in increased expression of DNAL1 mRNA (PMID 28628672)
- [INS protein co-treated with Dexamethasone co-treated with 1-Methyl-3-isobutylxanthine co-treated with Indomethacin co-treated with the compound] results in decreased expression of DNHD1 mRNA (PMID 28628672)
- the compound promotes the reaction [ESR1 protein binds to DNMT1 promoter] (PMID 32105160)
- DNMT1 protein promotes the reaction [the compound results in decreased abundance of 5-hydroxymethylcytosine] (PMID 32105160)
- DNMT1 protein promotes the reaction [the compound results in decreased expression of TET2 protein] (PMID 32105160)
- DNMT1 protein promotes the reaction [the compound results in increased methylation of TET2 promoter] (PMID 32105160)
- ESR1 protein promotes the reaction [the compound results in increased expression of DNMT1 mRNA] (PMID 32105160)
- ESR1 protein promotes the reaction [the compound results in increased expression of DNMT1 protein] (PMID 32105160)
- [the compound co-treated with perfluorooctanoic acid] results in increased expression of DNMT3A mRNA (PMID 37834465)
- DNMT3A protein promotes the reaction [the compound results in decreased abundance of 5-hydroxymethylcytosine] (PMID 32105160)
- DNMT3A protein promotes the reaction [the compound results in decreased expression of TET2 protein] (PMID 32105160)
- the compound promotes the reaction [ESR1 protein binds to DNMT3B promoter] (PMID 32105160)
- ESR1 protein promotes the reaction [the compound results in increased expression of DNMT3B mRNA] (PMID 32105160)
- ESR1 protein promotes the reaction [the compound results in increased expression of DNMT3B protein] (PMID 32105160)
- [the compound co-treated with Fulvestrant] results in decreased methylation of DNTT gene (PMID 31601247)
- [the compound co-treated with Fulvestrant] results in increased methylation of DOCK1 gene (PMID 31601247)
- [INS protein co-treated with Dexamethasone co-treated with 1-Methyl-3-isobutylxanthine co-treated with Indomethacin co-treated with the compound] results in increased expression of DOCK11 mRNA (PMID 28628672)
- [the compound co-treated with Fulvestrant] results in increased methylation of DOCK6 gene (PMID 31601247)
- [the compound co-treated with Fulvestrant] results in decreased methylation of DOK6 gene (PMID 31601247)
- [INS protein co-treated with Dexamethasone co-treated with 1-Methyl-3-isobutylxanthine co-treated with Indomethacin co-treated with the compound] results in decreased expression of DONSON mRNA (PMID 28628672)
- [INS protein co-treated with Dexamethasone co-treated with 1-Methyl-3-isobutylxanthine co-treated with Indomethacin co-treated with the compound] results in decreased expression of DPAGT1 mRNA (PMID 28628672)
- [the compound co-treated with Fulvestrant] results in decreased methylation of DPEP2 gene (PMID 31601247)
- [the compound co-treated with Fulvestrant] results in increased methylation of DPP6 gene (PMID 31601247)
- [INS protein co-treated with Dexamethasone co-treated with 1-Methyl-3-isobutylxanthine co-treated with Indomethacin co-treated with the compound] results in decreased expression of DPP9 mRNA (PMID 28628672)
- [the compound co-treated with perfluorooctane sulfonic acid] results in decreased expression of DPPA5 mRNA (PMID 37834465)
- [the compound co-treated with Fulvestrant] results in decreased methylation of DPYSL2 gene (PMID 31601247)
- [INS protein co-treated with Dexamethasone co-treated with 1-Methyl-3-isobutylxanthine co-treated with Indomethacin co-treated with the compound] results in increased expression of DRAM2 mRNA (PMID 28628672)
- [INS protein co-treated with Dexamethasone co-treated with 1-Methyl-3-isobutylxanthine co-treated with Indomethacin co-treated with the compound] results in decreased expression of DRAP1 mRNA (PMID 28628672)
- [INS protein co-treated with Dexamethasone co-treated with 1-Methyl-3-isobutylxanthine co-treated with Indomethacin co-treated with the compound] results in increased expression of DRC9 mRNA (PMID 28628672)
- [INS protein co-treated with Dexamethasone co-treated with 1-Methyl-3-isobutylxanthine co-treated with Indomethacin co-treated with the compound] results in decreased expression of DST mRNA (PMID 28628672)
- [INS protein co-treated with Dexamethasone co-treated with 1-Methyl-3-isobutylxanthine co-treated with Indomethacin co-treated with the compound] results in decreased expression of DUSP9 mRNA (PMID 28628672)
- [INS protein co-treated with Dexamethasone co-treated with 1-Methyl-3-isobutylxanthine co-treated with Indomethacin co-treated with the compound] results in decreased expression of DYNC1H1 mRNA (PMID 28628672)
- [INS protein co-treated with Dexamethasone co-treated with 1-Methyl-3-isobutylxanthine co-treated with Indomethacin co-treated with the compound] results in increased expression of DYNLT3 mRNA (PMID 28628672)
- [INS protein co-treated with Dexamethasone co-treated with 1-Methyl-3-isobutylxanthine co-treated with Indomethacin co-treated with the compound] results in increased expression of DYRK2 mRNA (PMID 28628672)
- [INS protein co-treated with Dexamethasone co-treated with 1-Methyl-3-isobutylxanthine co-treated with Indomethacin co-treated with the compound] results in increased expression of DYRK4 mRNA (PMID 28628672)
- [INS protein co-treated with Dexamethasone co-treated with 1-Methyl-3-isobutylxanthine co-treated with Indomethacin co-treated with the compound] results in increased expression of EAPP mRNA (PMID 28628672)
- [INS protein co-treated with Dexamethasone co-treated with 1-Methyl-3-isobutylxanthine co-treated with Indomethacin co-treated with the compound] results in decreased expression of EBLN2 mRNA (PMID 28628672)
- [the compound co-treated with Fulvestrant] results in increased methylation of ECE1 gene (PMID 31601247)
- [the compound co-treated with Fulvestrant] results in increased methylation of ECRG4 gene (PMID 31601247)
- [the compound co-treated with Fulvestrant] results in increased methylation of EDA2R gene (PMID 31601247)
- [INS protein co-treated with Dexamethasone co-treated with 1-Methyl-3-isobutylxanthine co-treated with Indomethacin co-treated with the compound] results in decreased expression of EEF2 mRNA (PMID 28628672)
- [INS protein co-treated with Dexamethasone co-treated with 1-Methyl-3-isobutylxanthine co-treated with Indomethacin co-treated with the compound] results in increased expression of EFEMP1 mRNA (PMID 28628672)
- [3,4,5,3',4'-pentachlorobiphenyl co-treated with 2,4,5,2',4',5'-hexachlorobiphenyl co-treated with Atrazine co-treated with Niclosamide co-treated with nonachlor co-treated with the compound] inhibits the reaction [EGF protein binds to EGFR protein] (PMID 38185387)
- [3,4,5,3',4'-pentachlorobiphenyl co-treated with 2,4,5,2',4',5'-hexachlorobiphenyl co-treated with Atrazine co-treated with Niclosamide co-treated with nonachlor co-treated with the compound] inhibits the reaction [EGF protein results in increased phosphorylation of EGFR protein] (PMID 38185387)
- the compound inhibits the reaction [EGF protein binds to EGFR protein] (PMID 33605785, 38185387)
- the compound inhibits the reaction [EGF protein results in increased expression of MYC mRNA] (PMID 33605785)
- the compound inhibits the reaction [EGF protein results in increased phosphorylation of EGFR protein] (PMID 33605785)
- [the compound co-treated with Fulvestrant] results in decreased methylation of EGFR gene (PMID 31601247)
- [INS protein co-treated with Dexamethasone co-treated with 1-Methyl-3-isobutylxanthine co-treated with Indomethacin co-treated with the compound] results in decreased expression of EHBP1 mRNA (PMID 28628672)
- [INS protein co-treated with Dexamethasone co-treated with 1-Methyl-3-isobutylxanthine co-treated with Indomethacin co-treated with the compound] results in decreased expression of EID3 mRNA (PMID 28628672)
- Acetylcysteine inhibits the reaction [the compound results in increased phosphorylation of EIF2A protein] (PMID 37944787)
- Acetylcysteine inhibits the reaction [the compound results in increased phosphorylation of EIF2AK3 protein] (PMID 37944787)
- [INS protein co-treated with Dexamethasone co-treated with 1-Methyl-3-isobutylxanthine co-treated with Indomethacin co-treated with the compound] results in decreased expression of EIF3A mRNA (PMID 28628672)
- [the compound co-treated with Fulvestrant] results in decreased methylation of EIF4E2 gene (PMID 31601247)
- [the compound co-treated with Fulvestrant] results in decreased methylation of EIF4G1 gene (PMID 31601247)
- [INS protein co-treated with Dexamethasone co-treated with 1-Methyl-3-isobutylxanthine co-treated with Indomethacin co-treated with the compound] results in decreased expression of EIF4G1 mRNA (PMID 28628672)
- [INS protein co-treated with Dexamethasone co-treated with 1-Methyl-3-isobutylxanthine co-treated with Indomethacin co-treated with the compound] results in increased expression of ELAPOR2 mRNA (PMID 28628672)
- [INS protein co-treated with Dexamethasone co-treated with 1-Methyl-3-isobutylxanthine co-treated with Indomethacin co-treated with the compound] results in decreased expression of ELMO2 mRNA (PMID 28628672)
- [INS protein co-treated with Dexamethasone co-treated with 1-Methyl-3-isobutylxanthine co-treated with Indomethacin co-treated with the compound] results in increased expression of ELP4 mRNA (PMID 28628672)
- [INS protein co-treated with Dexamethasone co-treated with 1-Methyl-3-isobutylxanthine co-treated with Indomethacin co-treated with the compound] results in decreased expression of EMC1 mRNA (PMID 28628672)
- [INS protein co-treated with Dexamethasone co-treated with 1-Methyl-3-isobutylxanthine co-treated with Indomethacin co-treated with the compound] results in decreased expression of EMC3-AS1 mRNA (PMID 28628672)
- [INS protein co-treated with Dexamethasone co-treated with 1-Methyl-3-isobutylxanthine co-treated with Indomethacin co-treated with the compound] results in increased expression of EMC9 mRNA (PMID 28628672)
- [INS protein co-treated with Dexamethasone co-treated with 1-Methyl-3-isobutylxanthine co-treated with Indomethacin co-treated with the compound] results in increased expression of EMG1 mRNA (PMID 28628672)
- [INS protein co-treated with Dexamethasone co-treated with 1-Methyl-3-isobutylxanthine co-treated with Indomethacin co-treated with the compound] results in increased expression of EN1 mRNA (PMID 28628672)
- [INS protein co-treated with Dexamethasone co-treated with 1-Methyl-3-isobutylxanthine co-treated with Indomethacin co-treated with the compound] results in increased expression of ENO2 mRNA (PMID 28628672)
- [INS protein co-treated with Dexamethasone co-treated with 1-Methyl-3-isobutylxanthine co-treated with Indomethacin co-treated with the compound] results in decreased expression of ENO3 mRNA (PMID 28628672)
- [the compound co-treated with Fulvestrant] results in decreased methylation of ENOX2 gene (PMID 31601247)
- [INS protein co-treated with Dexamethasone co-treated with 1-Methyl-3-isobutylxanthine co-treated with Indomethacin co-treated with the compound] results in increased expression of ENY2 mRNA (PMID 28628672)
- [INS protein co-treated with Dexamethasone co-treated with 1-Methyl-3-isobutylxanthine co-treated with Indomethacin co-treated with the compound] results in decreased expression of EP400 mRNA (PMID 28628672)
- [INS protein co-treated with Dexamethasone co-treated with 1-Methyl-3-isobutylxanthine co-treated with Indomethacin co-treated with the compound] results in increased expression of EPB41L1 mRNA (PMID 28628672)
- [INS protein co-treated with Dexamethasone co-treated with 1-Methyl-3-isobutylxanthine co-treated with Indomethacin co-treated with the compound] results in decreased expression of EPHA4 mRNA (PMID 28628672)
- [INS protein co-treated with Dexamethasone co-treated with 1-Methyl-3-isobutylxanthine co-treated with Indomethacin co-treated with the compound] results in increased expression of EPHX1 mRNA (PMID 28628672)
- [the compound co-treated with Fulvestrant] results in decreased methylation of EPN2 gene (PMID 31601247)
- [the compound co-treated with Fulvestrant] results in decreased methylation of EPS8 gene (PMID 31601247)
- [INS protein co-treated with Dexamethasone co-treated with 1-Methyl-3-isobutylxanthine co-treated with Indomethacin co-treated with the compound] results in decreased expression of EPS8 mRNA (PMID 28628672)
- [INS protein co-treated with Dexamethasone co-treated with 1-Methyl-3-isobutylxanthine co-treated with Indomethacin co-treated with the compound] results in increased expression of ERO1A mRNA (PMID 28628672)
- [the compound co-treated with Fulvestrant] results in increased methylation of ESM1 gene (PMID 31601247)
- [bisphenol A co-treated with bisphenol F co-treated with the compound] results in decreased expression of ESR1 protein (PMID 31995776)
- the compound binds to and results in increased activity of ESR1 protein (PMID 23562765, 27633901, 28591870)
- the compound inhibits the reaction [ESR1 protein binds to GNAQ protein] (PMID 29389661)
- the compound inhibits the reaction [ESR1 protein binds to GSN protein] (PMID 29389661)
- the compound inhibits the reaction [ESR1 protein binds to HELZ2 protein] (PMID 29389661)
- the compound inhibits the reaction [ESR1 protein binds to HR protein] (PMID 29389661)
- the compound inhibits the reaction [ESR1 protein binds to MGMT protein] (PMID 29389661)
- the compound inhibits the reaction [ESR1 protein binds to NCOR1 protein] (PMID 29389661)
- the compound inhibits the reaction [ESR1 protein binds to NCOR2 protein] (PMID 29389661)
- the compound inhibits the reaction [ESR1 protein binds to NELFB protein] (PMID 29389661)
- the compound inhibits the reaction [ESR1 protein binds to PAK6 protein] (PMID 29389661)
- the compound inhibits the reaction [ESR1 protein binds to PELP1 protein] (PMID 29389661)
- the compound inhibits the reaction [ESR1 protein binds to PPRC1 protein] (PMID 29389661)
- the compound inhibits the reaction [ESR1 protein binds to PRAME protein] (PMID 29389661)
- the compound inhibits the reaction [ESR1 protein binds to PRDM2 protein] (PMID 29389661)
- the compound inhibits the reaction [ESR1 protein binds to PROX1 protein] (PMID 29389661)
- the compound inhibits the reaction [ESR1 protein binds to RAD9A protein] (PMID 29389661)
- the compound inhibits the reaction [ESR1 protein binds to TGFB1I1 protein] (PMID 29389661)
- the compound promotes the reaction [ESR1 protein binds to JMJD1C protein] (PMID 29389661)
- the compound promotes the reaction [ESR1 protein binds to KAT5 protein] (PMID 29389661)
- the compound promotes the reaction [ESR1 protein binds to KDM2A protein] (PMID 37315367)
- the compound promotes the reaction [ESR1 protein binds to LCOR protein] (PMID 29389661)
- the compound promotes the reaction [ESR1 protein binds to MED1 protein] (PMID 29389661)
- the compound promotes the reaction [ESR1 protein binds to NCOA1 protein] (PMID 29389661)
- the compound promotes the reaction [ESR1 protein binds to NCOA2 protein] (PMID 29389661)
- the compound promotes the reaction [ESR1 protein binds to NCOA3 protein] (PMID 29389661)
- the compound promotes the reaction [ESR1 protein binds to NR0B1 protein] (PMID 29389661)
- the compound promotes the reaction [ESR1 protein binds to NR0B2 protein] (PMID 29389661)

Compound: bisphenol S (MeSH C543008)
